Reaction: CO2 + Acetophenone <-> H+ + Benzoyl acetate (SABIO-RK)
Pathways: Degradation of aromatic compounds; Ethylbenzene degradation; Microbial metabolism in diverse environments
KEGG Reaction: R05453